Regulon: GalR regulon
Organism: Streptococcus equi subsp. zooepidemicus MGCS10565
Source: RegPrecise 3
Regulator type: Transcription factor
Regulation mode: repressor
Size: 5 genes in 2 operons
Method: comparative genomics reconstruction; positions are relative to the first gene's start codon
Biological process: Galactose utilization
Effector: Galactose
Regulator family: LacI
Regulator locus tag: Sez_1740
Regulog: GalR - Streptococcaceae

Regulated operons:
Operon galR
  Site: ATATTTTTACTAAAATTTT at -81 (score 6.1)
  galR (Sez_1740): Galactose utilization transcriptional regulator GalR, LacI family
Operon galK-galT-galE-galM
  Site: AAAATTTTAGTAAAAATAT at -78 (score 6.2)
  galK (Sez_1741): Galactokinase (EC 2.7.1.6)
  galT (Sez_1742): Galactose-1-phosphate uridylyltransferase (EC 2.7.7.10)
  galE (Sez_1743): UDP-glucose 4-epimerase (EC 5.1.3.2)
  galM (Sez_1744): Aldose 1-epimerase (EC 5.1.3.3)
